GOLGA3 (golgin A3)
Signalling relations curated in SPIKE. Organism: Homo sapiens.

- Upstream: CASP2 inhibits (-) GOLGA3 by proteolytic processing [Mancini 2000, PMID 10791974]
- Downstream: GOLGA3 inhibits (-) Golgi fragmentation [Barr 1997, PMID 9346242]
- Interacts with: IKBKG (Y2H) [PMID 14743216, 17145710]